Ligand: Thbs1
Organism: Mus musculus
Protein name: Thrombospondin-1

Receptors in cell-cell communication lists:
1. Cd47 (Leukocyte surface antigen CD47): listed by Baccin 2020, Cain 2020, CellChatDB v2, CellTalkDB, ConnectomeDB2025, LIANA mouse consensus, NicheNet v1, Skelly 2018; THBS signalling; ecm-receptor; KEGG: mmu04512; ecm ligand; curators' verdict: correct; PMID 18156939, 19004835, 26813769, 10397731, 11980922, 8550562, 9169439
2. Sdc1 (Syndecan-1): listed by Baccin 2020, Cain 2020, CellChatDB v2, CellTalkDB, ConnectomeDB2025, LIANA mouse consensus, NicheNet v1, Skelly 2018; THBS signalling; ecm-receptor; KEGG: mmu04512; inferred from the human pair; ecm ligand; curators' verdict: correct; PMID 11257118
3. Cd36 (Platelet glycoprotein 4): listed by Baccin 2020, CellChatDB v2, CellTalkDB, ConnectomeDB2025, LIANA mouse consensus, NicheNet v1, Skelly 2018; THBS signalling; ecm-receptor; KEGG: mmu04512; ecm ligand; curators' verdict: correct; PMID 22553494, 17416590, 23640500, 10487979, 10772961, 1379600, 21536744, 33997182
4. Lrp1 (Prolow-density lipoprotein receptor-related protein 1): listed by Baccin 2020, Cain 2020, CellTalkDB, ConnectomeDB2025, LIANA mouse consensus, NicheNet v1, Skelly 2018; inferred from the human pair; predicted; ecm ligand; curators' verdict: correct; PMID 9045712, 14991768, 7775583
5. Sdc4 (Syndecan-4): listed by Baccin 2020, Cain 2020, CellChatDB v2, ConnectomeDB2025, LIANA mouse consensus, Skelly 2018; THBS signalling; ecm-receptor; KEGG: mmu04512; inferred from the human pair; ecm ligand; curators' verdict: correct; PMID 17879962
6. Itga3 (Integrin alpha-3): listed by Cain 2020, CellTalkDB, ConnectomeDB2025, NicheNet v1, Skelly 2018; inferred from the human pair; predicted; PMID 10446179, 10196234
7. Itga4 (Integrin alpha-4): listed by Cain 2020, ConnectomeDB2025, LIANA mouse consensus, NicheNet v1, Skelly 2018; inferred from the human pair; predicted; PMID 14699013
8. Itgb1 (Integrin beta-1): listed by Cain 2020, CellTalkDB, ConnectomeDB2025, NicheNet v1, Skelly 2018; inferred from the human pair; predicted; PMID 14699013, 11358957, 10196234, 12909644
9. Itgb3 (Integrin beta-3): listed by Cain 2020, CellTalkDB, ConnectomeDB2025, NicheNet v1, Skelly 2018; inferred from the human pair; predicted; PMID 11102749, 9169439
10. Lrp5 (Low-density lipoprotein receptor-related protein 5): listed by Baccin 2020, Cain 2020, LIANA mouse consensus, NicheNet v1, Skelly 2018; predicted; ecm ligand; curators' verdict: incorrect; PMID 7775583
11. Tnfrsf11b (Tumor necrosis factor receptor superfamily member 11B): listed by Baccin 2020, Cain 2020, LIANA mouse consensus, NicheNet v1, Skelly 2018; predicted; ecm ligand; curators' verdict: correct; PMID 15799029
12. Itga2b (Integrin alpha-IIb): listed by Cain 2020, ConnectomeDB2025, NicheNet v1, Skelly 2018; inferred from the human pair; predicted; PMID 9169439
13. Itga6 (Integrin alpha-6): listed by Cain 2020, ConnectomeDB2025, LIANA mouse consensus, Skelly 2018; inferred from the human pair; PMID 12909644, 40083708
14. Ptprj (Receptor-type tyrosine-protein phosphatase eta): listed by Baccin 2020, CellTalkDB, ConnectomeDB2025, LIANA mouse consensus; inferred from the human pair; ecm ligand; curators' verdict: correct; PMID 27149518, 22308318
15. Itgav (Integrin alpha-V): listed by CellTalkDB, ConnectomeDB2025, NicheNet v1; inferred from the human pair; predicted; PMID 11102749, 2478219, 39304722
16. Scarb1 (Scavenger receptor class B member 1): listed by Cain 2020, LIANA mouse consensus, Skelly 2018
17. Itga1 (Integrin alpha-1): listed by CellTalkDB, ConnectomeDB2025; inferred from the human pair; PMID 10446179, 40083708
18. Itga3+Itgb1: listed by CellChatDB v2, LIANA mouse consensus; THBS signalling; ecm-receptor; KEGG: mmu04512
19. Itgav+Itgb3: listed by CellChatDB v2, LIANA mouse consensus; THBS signalling; ecm-receptor; KEGG: mmu04512
20. Scarb2 (Lysosome membrane protein 2): listed by CellTalkDB, ConnectomeDB2025; inferred from the human pair; PMID 9478926
21. Vldlr (Very low-density lipoprotein receptor): listed by CellTalkDB, ConnectomeDB2025; inferred from the human pair; PMID 18032585, 18946489
22. Calcr (Calcitonin receptor): listed by NicheNet v1; predicted
23. Calr+Lrp1: listed by Baccin 2020; ecm ligand; curators' verdict: correct; PMID 18653767
24. Itga2 (Integrin alpha-2): listed by CellTalkDB; PMID 9529384, 10397731
25. Itga2b+Itgb3: listed by LIANA mouse consensus
26. Itga5 (Integrin alpha-5): listed by CellTalkDB; PMID 11102749
27. Itgam (Integrin alpha-M): listed by NicheNet v1; predicted
28. Itgb6 (Integrin beta-6): listed by CellTalkDB; PMID 17353357
29. Itgb8 (Integrin beta-8): listed by CellTalkDB; PMID 17353357
30. Lrp2 (Low-density lipoprotein receptor-related protein 2): listed by NicheNet v1; predicted
31. Tgfbr1 (TGF-beta receptor type-1): listed by ConnectomeDB2025; inferred from the human pair; PMID 39304722